MNXR196406: 8-demethyl-8-(2-methoxy-alpha-L-rhamnosyl)-tetracenomycin-C 3'-O-methyltransferase

Reaction: S-adenosyl-L-homocysteine + 8-demethyl-8-(2,3-O-dimethyl-alpha-L-rhamnosyl)-tetracenomycin C + H(+) = S-adenosyl-L-methionine + 8-demethyl-8-(2-O-methyl-alpha-L-rhamnosyl)-tetracenomycin C
Mass and charge balanced.
EC numbers: 2.1.1.306 (8-demethyl-8-(2-methoxy-alpha-L-rhamnosyl)-tetracenomycin-C 3'-O-methyltransferase)

The same reaction in each source database:
- ModelSEED rxn48063: S-Adenosyl-L-methionine + 8-demethyl-8-(2-O-methyl-alpha-L-rhamnosyl)-tetracenomycin C = S-Adenosyl-homocysteine + H+ + 8-demethyl-8-(2,3-O-dimethyl-alpha-L-rhamnosyl)-tetracenomycin C
